REM1 (Homo sapiens): relations recorded in Comparative Toxicogenomics Database
Gene-to-gene relations here were derived automatically, often by joining two papers through a shared chemical. They need not mean that one gene acts on the other.

REM1 is affected by 2-palmitoylglycerol [PMID 37199045]; CGP 52608 [PMID 28238834]; Resveratrol [PMID 23557933]; S-(1,2-dichlorovinyl)-L-cysteine [PMID 35811015]; benzo[a]pyrene [PMID 27901495]; bis(2-ethylhexyl) phthalate [PMID 31163220]; bisphenol A [PMID 33376534]; folic acid [PMID 21867686]; sodium arsenite [PMID 25879800].
REM1 is in a complex with RORA.